An enzyme

Reaction
- primary fluorescent chlorophyll catabolite + 2 oxidized ferredoxin [iron-sulfur] cluster = red chlorophyll catabolite + 2 reduced ferredoxin [iron-sulfur] cluster + 2 H+

Reactions in KEGG
- Primary fluorescent chlorophyll catabolite + 2 Oxidized ferredoxin <=> Red chlorophyll catabolite + 2 Reduced ferredoxin + 2 H+ (R09032)

Substrates
- primary fluorescent chlorophyll catabolite; oxidized ferredoxin [iron-sulfur] cluster

Products
- red chlorophyll catabolite; reduced ferredoxin [iron-sulfur] cluster; H+

Pathways
- Porphyrin metabolism (map00860)
- Biosynthesis of secondary metabolites (map01110)

This enzyme is red chlorophyll catabolite reductase.
EC 1.3.7.12
Class: Oxidoreductases > Acting on the CH-CH group of donors > With an iron-sulfur protein as acceptor
Systematic name: primary fluorescent chlorophyll catabolite:ferredoxin oxidoreductase
Also called: RCCR; RCC reductase; red Chl catabolite reductase

Comment
- The enzyme participates in chlorophyll degradation, which occurs during leaf senescence and fruit ripening in higher plants. The reaction requires reduced ferredoxin, which is generated from NADPH produced either through the pentose-phosphate pathway or by the action of photosystem I [1,2]. This reaction takes place while red chlorophyll catabolite is still bound to EC 1.14.15.17, pheophorbide a oxygenase [3]. Depending on the plant species used as the source of enzyme, one of two possible C-1 epimers of primary fluorescent chlorophyll catabolite (pFCC), pFCC-1 or pFCC-2, is normally formed, with all genera or species within a family producing the same isomer [3,4]. After modification and export, pFCCs are eventually imported into the vacuole, where the acidic environment causes their non-enzymic conversion into colourless breakdown products called non-fluorescent chlorophyll catabolites (NCCs) [2].

Orthologs
- red chlorophyll catabolite reductase (RCCR, ACD2, K13545): Arabidopsis ACD2

History
- EC 1.3.7.12 created 2007 as EC 1.3.1.80, transferred 2016 to EC 1.3.7.12

References
- Rodoni S et al. Chlorophyll Breakdown in Senescent Chloroplasts (Cleavage of Pheophorbide a in Two Enzymic Steps). Plant Physiol 115:669-676 (1997) PMID:12223835
- Wuthrich KL et al. Molecular cloning, functional expression and characterisation of RCC reductase involved in chlorophyll catabolism. Plant J 21:189-98 (2000) PMID:10743659
- Pruzinska A et al. In vivo participation of red chlorophyll catabolite reductase in chlorophyll breakdown. Plant Cell 19:369-87 (2007) PMID:17237353
- Hortensteiner S. Chlorophyll degradation during senescence. Annu Rev Plant Biol 57:55-77 (2006) PMID:16669755
- Rodoni S et al. Partial Purification and Characterization of Red Chlorophyll Catabolite Reductase, a Stroma Protein Involved in Chlorophyll Breakdown. Plant Physiol 115:677-682 (1997) PMID:12223836
